Dopamine interaction with adenosine and NMDA signaling
Disrupted Sleep and Circadian Rhythms in Schizophrenia and Their Interaction With Dopamine Signaling. Anna Ashton, et al. Front Neurosci. 2020;14:636. PMC7324687, F2

Schematic of dopamine interaction with adenosine and NMDA signaling. (A) Dopamine (DA) D2 receptors (D2R) heteromerize with adenosine 2A receptors (A2AR) to inhibit their downstream signaling via the cAMP-PKA pathway, impacting gene expression such as immediate early genes. (B) Example of DA-mediated enhancement of NMDA receptor (NMDA-R) signaling. Activation of the dopamine D1 receptor (D1R) activates the cAMP-PKA pathway which leads to phosphorylation of the NR2B subunit of the NMDA receptor, which is thought to enhance NMDA-dependent calcium influx and therefore downstream responses such as ERK phosphorylation and subsequent transcriptional activation. On the other hand, heteromerization of D1R or D2R with NMDA receptors inhibits NMDA-mediated currents (C).

Candidate Homo sapiens genes, from OCR of the figure and alias matching: PER2, PER1, JUN
